Pathway figure: Proposed models for SRRM4 in driving t-NEPC development through different mechanisms
Paper: A novel mechanism of SRRM4 in promoting neuroendocrine prostate cancer development via a pluripotency gene network. Ahn R. Lee, et al. EBioMedicine. 2018 Sep;35:167-177. PMC6154886, F7

Caption: Proposed models for SRRM4 in driving t-NEPC development through different mechanisms. A schematic diagram illustrates two mechanisms of SRRM4 in driving the development of t-NEPC tumors. AdPC, prostate adenocarcinoma; t-NEPC, treatment-induced neuroendocrine prostate cancer; ARPI, androgen receptor pathway inhibitors; NE, neuroendocrine; LE, luminal epithelial.
